MNXR201311: reaction in the MetaNetX namespace

Reaction: beta-D-glucose + N-hexadecanoylsphing-4-enine = beta-D-glucosyl-(1<->1')-N-hexadecanoylsphing-4-enine + H2O
Mass and charge balanced.
Compounds:
- beta-D-glucose (MNXM1364060; chebi:15903), C6H12O6, charge 0, SMILES OC[C@H]1O[C@@H](O)[C@H](O)[C@@H](O)[C@@H]1O
- N-hexadecanoylsphing-4-enine (MNXM1371309; chebi:72959), C34H67NO3, charge 0, SMILES CCCCCCCCCCCCC/C=C/[C@@H](O)[C@H](CO)NC(=O)CCCCCCCCCCCCCCC
- beta-D-glucosyl-(1<->1')-N-hexadecanoylsphing-4-enine (MNXM55041; chebi:84716), C40H77NO8, charge 0, SMILES CCCCCCCCCCCCC/C=C/[C@@H](O)[C@H](CO[C@@H]1O[C@H](CO)[C@@H](O)[C@H](O)[C@H]1O)NC(=O)CCCCCCCCCCCCCCC
- H2O (WATER; mnx:WATER), H2O, charge 0, SMILES [H]O[H]

The same reaction in each source database:
- Rhea 69699: beta-D-glucosyl-(1<->1')-N-hexadecanoylsphing-4-enine + H2O = N-hexadecanoylsphing-4-enine + beta-D-glucose
